Reaction: H2O + Phosphoribosyl-AMP <-> 5-(5-Phospho-D-ribosylaminoformimino)-1-(5-phosphoribosyl)-imidazole-4-carboxamide (SABIO-RK)
Pathways: Biosynthesis of amino acids; Biosynthesis of secondary metabolites; Histidine metabolism; Metabolic pathways
KEGG Reaction: R04037